Integration of non-coding RNAs in regulation of canonical JAK/STAT network
JAK-STAT signaling in cancer: From cytokines to non-coding genome. Jan Pencik, et al. Cytokine. 2016 Nov;87:26-36. PMC6059362, F3

Integration of non-coding RNAs in regulation of canonical JAK/STAT network. Non-coding RNAs has to be considered in guiding of classical The JAK–STAT pathway. Direct regulation of JAK/STAT signaling by microRNAs, lncRNAs, and RNA-binding proteins promote various oncogenic and tumor suppressor processes and regulate transcription of STAT target genes. Negative regulators of JAK/STAT signaling are displayed in red, non-coding RNAs that promote signaling are displayed in green.

Possible Homo sapiens genes, matched automatically to the figure's text: JAK2, JAK3, STAT1, STAT2, STAT3, STAT4, STAT5A, TYK2, CISH, JAK1, STAT6, STAT5B
